Heme O biosynthesis in Pyrobaculum islandicum (strain DSM 4184 / JCM 9189 / GEO3)

Class: Porphyrin-containing compound metabolism

Sub-pathway: heme O from protoheme
Step 1 of 1: Protoheme IX farnesyltransferase, gene ctaB (Pisl_0310), UniProt A1RRA6, EC 2.5.1.141
  heme b + (2E,6E)-farnesyl diphosphate + H2O = Fe(II)-heme o + diphosphate [RHEA:28070]
  Location: Cell membrane; Multi-pass membrane protein
  Evidence for the pathway: by sequence model
